RHEA:57716: hydrogencarbonate + NH4(+) = carbamate + H2O + H(+)

Participants:
- hydrogencarbonate: CHEBI:17544; formula CHO3, charge -1; SMILES O=C([O-])O
- NH4(+) [ammonium]: CHEBI:28938; formula H4N, charge 1; SMILES [NH4+]
- carbamate: CHEBI:13941; formula CH2NO2, charge -1; SMILES NC(=O)[O-]
- H2O [water]: CHEBI:15377; formula H2O, charge 0; SMILES O
- H(+) [hydron]: CHEBI:15378; formula H, charge 1; SMILES [H+]
Reaction SMILES (left to right): O=C([O-])O.[H][N+]([H])([H])[H]>>NC(=O)[O-].[H]O[H].[H+]
Status: approved, chemically balanced.
Cross-references: MetaCyc RXN-19659
Comment: This reaction can occur spontaneously. RHEA:57716 part of RHEA:10152 RHEA:57716 part of RHEA:20557

Enzymes curated in Swiss-Prot (3 proteins, 3 organisms):
- Escherichia coli (strain K12): allK, Carbamate kinase (P37306; physiological direction right-to-left; curator inference; PMID:36384810)
- Escherichia coli O157:H7: allK, Carbamate kinase (Q8XCV5; physiological direction right-to-left; by similarity)
- Escherichia coli O6:H1 (strain CFT073 / ATCC 700928 / UPEC): allK, Carbamate kinase (Q8FK51; physiological direction right-to-left; by similarity)

Literature: PMID:10211841, PMID:8759859, PMID:585736, PMID:4959296, PMID:6895223
